Selenium (part 2 of 3)
Rattus norvegicus, Comparative Toxicogenomics Database, MeSH D012643

- [Sodium Selenite results in increased abundance of Selenium] inhibits the reaction [bisphenol A results in increased expression of PTGS2 mRNA] (PMID 30526071)
- [Vitamin E co-treated with Selenium] results in decreased expression of PTGS2 mRNA (PMID 22223226)
- [Vitamin E co-treated with Selenium] results in decreased expression of PTGS2 protein (PMID 22223226)
- Selenium inhibits the reaction [Potassium Iodide results in decreased expression of PTPN1 mRNA] (PMID 38013145)
- Selenium inhibits the reaction [arsenite results in decreased expression of RELA protein] (PMID 29324385)
- [Vitamin E co-treated with Selenium] results in decreased activity of RELA protein (PMID 22223226)
- [Selenium deficiency co-treated with Vitamin E deficiency] results in increased expression of SERPINA3N mRNA (PMID 11444866)
- [Selenium deficiency co-treated with T-2 Toxin] results in decreased expression of SIRT1 mRNA (PMID 38796086)
- Selenium inhibits the reaction [SLC13A4 protein affects the transport of Sulfates] (PMID 16129486)
- SLC13A4 protein affects the transport of Selenium (PMID 16129486)
- Selenium inhibits the reaction [Potassium Iodide results in decreased expression of SLC5A5 mRNA] (PMID 38013145)
- [Sodium Selenite results in increased abundance of Selenium] inhibits the reaction [[Cadmium Chloride results in increased abundance of Cadmium] which results in decreased expression of SP1 mRNA] (PMID 35384129)
- [Sodium Selenite results in increased abundance of Selenium] inhibits the reaction [[Cadmium Chloride results in increased abundance of Cadmium] which results in decreased expression of SP1 protein] (PMID 35384129)
- [Sodium Selenite results in increased abundance of Selenium] which results in increased expression of SP1 protein (PMID 35384129)
- Selenium inhibits the reaction [arsenite results in increased expression of SQSTM1 protein] (PMID 29324385)
- [[gluconic acid results in increased abundance of Magnesium] co-treated with [Sodium Selenite results in increased abundance of Selenium]] inhibits the reaction [Dietary Fats results in increased expression of SREBF1 mRNA] (PMID 30031400)
- [Selenium deficiency co-treated with Vitamin E deficiency] results in decreased expression of ST13 mRNA (PMID 11444866)
- [Selenium co-treated with retinol acetate co-treated with Ascorbic Acid co-treated with alpha-Tocopherol] inhibits the reaction [Cadmium results in decreased expression of STAR mRNA] (PMID 33372294)
- Selenium inhibits the reaction [Acrylamide results in decreased expression of STAR mRNA] (PMID 37987225)
- [Selenium deficiency co-treated with Vitamin E deficiency] results in decreased expression of TCP1 mRNA (PMID 11444866)
- Selenium inhibits the reaction [Cadmium Chloride results in increased expression of TERT mRNA] (PMID 16600092)
- Selenium inhibits the reaction [2-iodohexadecanal results in increased expression of TGFB1 mRNA] (PMID 38013145)
- Selenium inhibits the reaction [Potassium Iodide results in increased expression of TGFB1 mRNA] (PMID 38013145)
- [Selenium deficiency results in increased activity of TH protein] which results in increased chemical synthesis of Dopamine (PMID 11113527)
- Selenium affects the reaction [Mercuric Chloride results in decreased expression of TNF protein] (PMID 26089086)
- [Selenium co-treated with Zinc] inhibits the reaction [[Lead co-treated with Cadmium co-treated with Mercury co-treated with Arsenic] results in increased expression of TNF protein] (PMID 37676925)
- Selenium inhibits the reaction [Acrylamide results in increased expression of TNF protein] (PMID 37987225)
- Selenium inhibits the reaction [[Lead co-treated with Cadmium co-treated with Mercury co-treated with Arsenic] results in increased expression of TNF protein] (PMID 37676925)
- [Vanadium co-treated with Selenium co-treated with Vitamin E co-treated with Chromium] inhibits the reaction [Streptozocin results in increased expression of TNF protein] (PMID 15862027)
- Selenium inhibits the reaction [Acrylamide results in increased expression of TP53 mRNA] (PMID 37987225)
- Selenium inhibits the reaction [Cadmium Chloride results in increased expression of TP53 protein] (PMID 16600092)
- [Vitamin E co-treated with Selenium] inhibits the reaction [Malathion results in increased expression of TP53 mRNA] (PMID 21628957)
- Selenium inhibits the reaction [2-iodohexadecanal results in decreased expression of TXNRD1 mRNA] (PMID 38013145)
- Selenium inhibits the reaction [Potassium Iodide results in decreased expression of TXNRD1 mRNA] (PMID 38013145)
- Selenium inhibits the reaction [Cisplatin results in increased expression of VIM protein] (PMID 16837816)

Effects on cell and tissue processes:
- [Sodium Selenite results in increased abundance of Selenium] inhibits the reaction [barium chloride results in decreased acetylcholinesterase activity], in Heart (PMID 27941167)
- [[Sodium Selenite results in increased abundance of Selenium] which co-treated with Ascorbic Acid] inhibits the reaction [barium chloride results in decreased acetylcholinesterase activity], in Heart (PMID 27941167)
- Selenium deficiency affects adenine metabolic process, in Heart (PMID 38796086)
- [Selenium deficiency affects adenine metabolic process] which results in increased abundance of Adenine, in Heart (PMID 38796086)
- Selenium inhibits the reaction [Mercuric Chloride results in increased alkaline phosphatase activity], in Liver (PMID 24485406)
- Selenium promotes the reaction [Acetylcysteine inhibits the reaction [Mercuric Chloride results in increased alkaline phosphatase activity]], in Liver (PMID 24485406)
- Selenium deficiency affects amine metabolic process, in Heart (PMID 38796086)
- [Selenium deficiency affects amine metabolic process] which results in decreased abundance of Tyramine, in Heart (PMID 38796086)
- [Selenium deficiency affects amine metabolic process] which results in increased abundance of trimethyloxamine, in Heart (PMID 38796086)
- [Selenium deficiency co-treated with T-2 Toxin] affects amine metabolic process, in Heart (PMID 38796086)
- [[Selenium deficiency co-treated with T-2 Toxin] affects amine metabolic process] which results in decreased abundance of Betaine, in Heart (PMID 38796086)
- [[Selenium deficiency co-treated with T-2 Toxin] affects amine metabolic process] which results in decreased abundance of Cyclohexylamines, in Heart (PMID 38796086)
- [[Selenium deficiency co-treated with T-2 Toxin] affects amine metabolic process] which results in decreased abundance of Edetic Acid, in Heart (PMID 38796086)
- Selenium deficiency affects amino acid metabolic process, in Heart (PMID 38796086)
- [Selenium deficiency affects amino acid metabolic process] which results in decreased abundance of Alanine, in Heart (PMID 38796086)
- [Selenium deficiency affects amino acid metabolic process] which results in decreased abundance of gamma-glutamylglutamate, in Heart (PMID 38796086)
- [Selenium deficiency affects amino acid metabolic process] which results in decreased abundance of Histidine, in Heart (PMID 38796086)
- [Selenium deficiency affects amino acid metabolic process] which results in decreased abundance of Phenylalanine, in Heart (PMID 38796086)
- [Selenium deficiency affects amino acid metabolic process] which results in decreased abundance of Tyrosine, in Heart (PMID 38796086)
- [Selenium deficiency affects amino acid metabolic process] which results in increased abundance of methyl-lysine analog, in Heart (PMID 38796086)
- [Selenium deficiency co-treated with T-2 Toxin] affects amino acid metabolic process, in Heart (PMID 38796086)
- [[Selenium deficiency co-treated with T-2 Toxin] affects amino acid metabolic process] which results in decreased abundance of Histidine, in Heart (PMID 38796086)
- [[Selenium deficiency co-treated with T-2 Toxin] affects amino acid metabolic process] which results in decreased abundance of O-acetylserine, in Heart (PMID 38796086)
- [[Selenium deficiency co-treated with T-2 Toxin] affects amino acid metabolic process] which results in increased abundance of N-acetylmethionine, in Heart (PMID 38796086)
- [[Selenium deficiency co-treated with T-2 Toxin] affects amino acid metabolic process] which results in increased abundance of S-Adenosylmethionine, in Heart (PMID 38796086)
- Selenium inhibits the reaction [nickel sulfate results in increased apoptotic DNA fragmentation], in Liver (PMID 34612572)
- [Zinc co-treated with Selenium] inhibits the reaction [Streptozocin results in increased apoptotic process], in Testis (PMID 32233808)
- Selenium results in decreased arsenite transport, in PC12 Cells (PMID 29324385)
- [Selenium results in decreased arsenite transport] which results in decreased import of arsenite, in PC12 Cells (PMID 29324385)
- Selenium deficiency affects carbohydrate metabolic process, in Heart (PMID 38796086)
- [Selenium deficiency affects carbohydrate metabolic process] which results in increased abundance of erythrose 4-phosphate, in Heart (PMID 38796086)
- [Selenium deficiency co-treated with T-2 Toxin] affects carbohydrate metabolic process, in Heart (PMID 38796086)
- [[Selenium deficiency co-treated with T-2 Toxin] affects carbohydrate metabolic process] which results in decreased abundance of mannose-6-phosphate, in Heart (PMID 38796086)
- [[Selenium deficiency co-treated with T-2 Toxin] affects carbohydrate metabolic process] which results in increased abundance of Isomaltose, in Heart (PMID 38796086)
- [[Selenium deficiency co-treated with T-2 Toxin] affects carbohydrate metabolic process] which results in increased abundance of Maltose, in Heart (PMID 38796086)
- [Selenium deficiency co-treated with T-2 Toxin] affects carboxylic acid metabolic process, in Heart (PMID 38796086)
- [[Selenium deficiency co-treated with T-2 Toxin] affects carboxylic acid metabolic process] which results in decreased abundance of azelaic acid, in Heart (PMID 38796086)
- Selenium deficiency affects carnitine metabolic process, in Heart (PMID 38796086)
- [Selenium deficiency affects carnitine metabolic process] which results in decreased abundance of Acetylcarnitine, in Heart (PMID 38796086)
- [Iodine deficiency co-treated with Selenium deficiency co-treated with thiocyanate] results in increased cell death, in Thyroid Gland (PMID 14500569)
- Methimazole inhibits the reaction [[Iodine deficiency co-treated with Selenium deficiency co-treated with thiocyanate] results in increased cell death], in Thyroid Gland (PMID 14500569)
- Selenium inhibits the reaction [arsenite results in decreased cell growth], in PC12 Cells (PMID 29324385)
- Selenium results in decreased cell growth, in PC12 Cells (PMID 29324385)
- Selenium affects cell redox homeostasis, in Serum (PMID 30695686)
- [Selenium affects cell redox homeostasis] which results in increased abundance of Antioxidants, in Serum (PMID 30695686)
- Selenium inhibits the reaction [[Dietary Fats co-treated with Cholesterol] results in decreased cell redox homeostasis], in Serum (PMID 30695686)
- Selenium inhibits the reaction [[[Dietary Fats co-treated with Cholesterol] results in decreased cell redox homeostasis] which results in decreased abundance of Antioxidants], in Serum (PMID 30695686)
- [[2-hydroxy-4-methylselenobutanoic acid results in increased abundance of Selenium] which co-treated with Aflatoxin B1] results in decreased cellular metabolic process, in Myocytes, Cardiac, Cell Line (PMID 34116104)
- Selenium inhibits the reaction [arsenite results in increased cellular response to DNA damage stimulus], in PC12 Cells (PMID 29324385)
- [Zinc co-treated with Selenium co-treated with Acetylcysteine] inhibits the reaction [dimethyl mercury results in increased cellular response to DNA damage stimulus], in Liver (PMID 20688495)
- [Zinc co-treated with Selenium co-treated with Acetylcysteine] inhibits the reaction [dimethyl mercury results in increased cellular response to DNA damage stimulus], in Kidney (PMID 20688495)
- [Zinc co-treated with Selenium co-treated with Acetylcysteine] inhibits the reaction [dimethyl mercury results in increased cellular response to DNA damage stimulus], in Brain (PMID 20688495)
- Acetylcysteine promotes the reaction [Selenium inhibits the reaction [Mercuric Chloride results in increased cholesterol biosynthetic process]], in Liver (PMID 24485406)
- [[gluconic acid results in increased abundance of Magnesium] co-treated with [Sodium Selenite results in increased abundance of Selenium]] inhibits the reaction [Dietary Fats results in increased cholesterol biosynthetic process], in Serum (PMID 30031400)
- [[gluconic acid results in increased abundance of Magnesium] co-treated with [Sodium Selenite results in increased abundance of Selenium]] inhibits the reaction [Dietary Fats results in increased cholesterol biosynthetic process], in Liver (PMID 30031400)
- Selenium inhibits the reaction [Mercuric Chloride results in increased cholesterol biosynthetic process], in Liver (PMID 24485406)
- Selenium promotes the reaction [Acetylcysteine inhibits the reaction [Mercuric Chloride results in increased cholesterol biosynthetic process]], in Liver (PMID 24485406)
- [Sodium Selenite results in increased abundance of Selenium] inhibits the reaction [[barium chloride affects cholesterol homeostasis] which results in increased abundance of Cholesterol], in Plasma (PMID 27941167)
- [[Sodium Selenite results in increased abundance of Selenium] which co-treated with Ascorbic Acid] inhibits the reaction [[barium chloride affects cholesterol homeostasis] which results in increased abundance of Cholesterol], in Plasma (PMID 27941167)
- Selenium deficiency results in increased collagen fibril organization, in Myocardium (PMID 38796086)
- [T-2 Toxin co-treated with Selenium deficiency] results in increased collagen fibril organization, in Myocardium (PMID 38796086)
- [Sodium Selenite results in increased abundance of Selenium] inhibits the reaction [[Cadmium Chloride results in increased abundance of Cadmium] which results in increased corticosterone secretion], in Fetus, Serum (PMID 35384129)
- [Sodium Selenite results in increased abundance of Selenium] inhibits the reaction [[Cadmium Chloride results in increased abundance of Cadmium] which results in increased corticosterone secretion], in Serum (PMID 35384129)
- [Sodium Selenite results in increased abundance of Selenium] inhibits the reaction [barium chloride results in increased creatine kinase activity], in Heart (PMID 27941167)
- [[Sodium Selenite results in increased abundance of Selenium] which co-treated with Ascorbic Acid] inhibits the reaction [barium chloride results in increased creatine kinase activity], in Heart (PMID 27941167)
- Selenium deficiency affects creatinine metabolic process, in Heart (PMID 38796086)
- [Selenium deficiency affects creatinine metabolic process] which results in decreased abundance of Creatinine, in Heart (PMID 38796086)
- [Selenium deficiency co-treated with T-2 Toxin] affects cytidine metabolic process, in Heart (PMID 38796086)
- [[Selenium deficiency co-treated with T-2 Toxin] affects cytidine metabolic process] which results in decreased abundance of 5-methylcytidine, in Heart (PMID 38796086)
- [Selenium deficiency co-treated with T-2 Toxin] affects cytosine metabolic process, in Heart (PMID 38796086)
- [[Selenium deficiency co-treated with T-2 Toxin] affects cytosine metabolic process] which results in decreased abundance of Cytosine, in Heart (PMID 38796086)
- [Aluminum co-treated with Lead co-treated with Mercury co-treated with Manganese co-treated with Selenium] results in increased detection of oxidative stress, in Cerebral Cortex (PMID 37415728)
- [[Aluminum co-treated with Lead co-treated with Mercury co-treated with Manganese co-treated with Selenium] results in increased detection of oxidative stress] which results in increased abundance of Nitric Oxide, in Cerebral Cortex (PMID 37415728)
- [Aluminum co-treated with Lead co-treated with Mercury co-treated with Manganese co-treated with Zinc co-treated with Selenium] results in increased detection of oxidative stress, in Cerebellum (PMID 37415728)
- [[Aluminum co-treated with Lead co-treated with Mercury co-treated with Manganese co-treated with Zinc co-treated with Selenium] results in increased detection of oxidative stress] which results in increased abundance of Malondialdehyde, in Cerebellum (PMID 37415728)
- Selenium deficiency promotes the reaction [Diethylhexyl Phthalate results in increased detection of oxidative stress], in Testis (PMID 21976414)
- Selenium inhibits the reaction [Arsenic results in increased detection of oxidative stress], in Liver (PMID 20587388)
- Selenium results in decreased DNA catabolic process, in Lymphocytes (PMID 16229341)
- Selenium results in decreased DNA catabolic process, in Kidney (PMID 16229341)
- Selenium inhibits the reaction [[Acrylamide results in increased DNA catabolic process, endonucleolytic] which results in increased abundance of H2AX protein], in Testis (PMID 37987225)
- [Zinc co-treated with Selenium] inhibits the reaction [Streptozocin results in increased DNA catabolic process, endonucleolytic], in Testis (PMID 32233808)
- Selenium inhibits the reaction [[Acrylamide results in increased DNA modification] which results in increased abundance of 8-Hydroxy-2'-Deoxyguanosine], in Testis (PMID 37987225)
- [Zinc co-treated with Selenium] inhibits the reaction [[Streptozocin affects DNA modification] which results in increased abundance of 8-Hydroxy-2'-Deoxyguanosine], in Testis (PMID 32233808)
- [Selenium co-treated with Zinc] inhibits the reaction [[Lead co-treated with Cadmium co-treated with Mercury co-treated with Arsenic] affects drinking behavior] (PMID 37676925)
- Selenium inhibits the reaction [[Lead co-treated with Cadmium co-treated with Mercury co-treated with Arsenic] affects drinking behavior] (PMID 37676925)
- [Selenium co-treated with Zinc] inhibits the reaction [[Lead co-treated with Cadmium co-treated with Mercury co-treated with Arsenic] affects feeding behavior] (PMID 37676925)
- Selenium inhibits the reaction [[Lead co-treated with Cadmium co-treated with Mercury co-treated with Arsenic] affects feeding behavior] (PMID 37676925)
- [2-hydroxy-4-methylselenobutanoic acid results in increased abundance of Selenium] inhibits the reaction [Aflatoxin B1 results in increased ferroptosis], in Myocytes, Cardiac, Cell Line (PMID 34116104)
- [Selenium co-treated with Acetylcysteine] inhibits the reaction [Mercuric Chloride results in decreased glutathione biosynthetic process], in Liver (PMID 24485406)
- [Selenium co-treated with Acetylcysteine] inhibits the reaction [Mercuric Chloride results in decreased glutathione biosynthetic process], in Kidney (PMID 24485406)
- Selenium inhibits the reaction [arsenite results in decreased glutathione biosynthetic process], in PC12 Cells (PMID 29324385)
- Selenium inhibits the reaction [Mercuric Chloride results in decreased glutathione biosynthetic process], in Liver (PMID 24485406)
- Selenium inhibits the reaction [Mercuric Chloride results in decreased glutathione biosynthetic process], in Kidney (PMID 24485406)
- [Sodium Selenite results in increased abundance of Selenium] inhibits the reaction [bisphenol A results in decreased glutathione biosynthetic process], in Testis (PMID 30526071)
- [Zinc co-treated with Selenium co-treated with Acetylcysteine] inhibits the reaction [dimethyl mercury results in decreased glutathione biosynthetic process], in Liver (PMID 20688495)
- [Zinc co-treated with Selenium co-treated with Acetylcysteine] inhibits the reaction [dimethyl mercury results in decreased glutathione biosynthetic process], in Kidney (PMID 20688495)
- [Zinc co-treated with Selenium co-treated with Acetylcysteine] inhibits the reaction [dimethyl mercury results in decreased glutathione biosynthetic process], in Brain (PMID 20688495)
- [Selenium co-treated with Zinc] inhibits the reaction [[[Lead co-treated with Cadmium co-treated with Mercury co-treated with Arsenic] affects glutathione metabolic process] which results in decreased abundance of Glutathione], in Liver (PMID 37676925)
- Selenium deficiency affects glutathione metabolic process, in Heart (PMID 38796086)
- [Selenium deficiency affects glutathione metabolic process] which results in increased abundance of Glutathione, in Heart (PMID 38796086)
- Selenium inhibits the reaction [[Acrylamide affects glutathione metabolic process] which results in decreased abundance of Glutathione], in Testis (PMID 37987225)
- Selenium inhibits the reaction [[[Lead co-treated with Cadmium co-treated with Mercury co-treated with Arsenic] affects glutathione metabolic process] which results in decreased abundance of Glutathione], in Liver (PMID 37676925)
- Selenium inhibits the reaction [nickel sulfate results in increased glutathione metabolic process], in Liver (PMID 34612572)
- Selenium inhibits the reaction [[nickel sulfate results in increased glutathione metabolic process] which results in decreased abundance of Glutathione], in Liver (PMID 34612572)
- Selenium inhibits the reaction [Acrylamide results in decreased glutathione peroxidase activity], in Testis (PMID 37987225)
- Selenium inhibits the reaction [Enrofloxacin results in decreased glutathione peroxidase activity], in Testis (PMID 27083143)
- Selenium deficiency results in increased glutathione transferase activity, in Liver, Cytosol (PMID 9331086)
- [Selenium deficiency results in increased glutathione transferase activity] which affects the metabolism of aflatoxin B1-2,3-oxide, in Liver, Cytosol (PMID 9331086)
- Selenium deficiency affects heterocycle metabolic process, in Heart (PMID 38796086)
- [Selenium deficiency affects heterocycle metabolic process] which results in decreased abundance of N(1)-methylnicotinamide, in Heart (PMID 38796086)
- [Selenium deficiency affects heterocycle metabolic process] which results in decreased abundance of Xanthine, in Heart (PMID 38796086)
- [Selenium deficiency affects heterocycle metabolic process] which results in decreased abundance of xanthosine, in Heart (PMID 38796086)
- [Selenium deficiency affects heterocycle metabolic process] which results in increased abundance of norharman, in Heart (PMID 38796086)
- [Selenium deficiency affects heterocycle metabolic process] which results in increased abundance of Thiamine Monophosphate, in Heart (PMID 38796086)
- [Selenium deficiency co-treated with T-2 Toxin] affects heterocycle metabolic process, in Heart (PMID 38796086)
- [[Selenium deficiency co-treated with T-2 Toxin] affects heterocycle metabolic process] which results in decreased abundance of Hydroxyindoleacetic Acid, in Heart (PMID 38796086)
- [[Selenium deficiency co-treated with T-2 Toxin] affects heterocycle metabolic process] which results in decreased abundance of Pyridoxal, in Heart (PMID 38796086)
- [[Selenium deficiency co-treated with T-2 Toxin] affects heterocycle metabolic process] which results in decreased abundance of Thiamine, in Heart (PMID 38796086)
- [[Selenium deficiency co-treated with T-2 Toxin] affects heterocycle metabolic process] which results in decreased abundance of Urocanic Acid, in Heart (PMID 38796086)
- [[Selenium deficiency co-treated with T-2 Toxin] affects heterocycle metabolic process] which results in increased abundance of Thiamine Monophosphate, in Heart (PMID 38796086)
